Reaction: sphinganine 1-phosphate (MNXM1103529) + H(+) (MNXM1) + ADP (MNXM40333) = ATP (MNXM3) + sphinganine (MNXM733692)
Mass and charge balanced.

The same reaction in each source database:
- BiGG: ADP C10H12N5O10P2 + H+ + Sphinganine 1 phosphate C18H39NO5P = ATP C10H12N5O13P3 + Sphinganine C18H40NO2
- KEGG: ATP + Sphinganine <=> ADP + Sphinganine 1-phosphate
- MetaCyc: sphinganine + ATP => H+ + sphinganine 1-phosphate + ADP
- Rhea: sphinganine + ATP = sphinganine 1-phosphate + ADP + H(+)
- SABIO-RK: ATP + Sphinganine = ADP + Sphinganine 1-phosphate
- ModelSEED: ATP + Sphinganine = ADP + H+ + Sphinganine 1-phosphate
- ModelSEED: ATP + DIHYDRO-SPHINGOSINE = ADP + H+ + Sphinganine 1-phosphate
- VMH: ATP + sphinganine(1+) => h + ADP + (2S,3R)-2-azaniumyl-3-hydroxyoctadecyl phosphate

Names: Sphingolipid long chain base kinase sphinganine; Sphingosine Kinase 2; ATP:sphinganine 1-phosphotransferase; R02976; Sphinganine kinase; Sphingoid long chain base kinase 4; dihydrosphingosine kinase; dihydrosphingosine kinase (phosphorylating); sphinganine kinase; sphingolipid long chain base kinase (sphinganine); sphingosine kinase (phosphorylating); rxn1542_v; SPHINGANINE-KINASE-RXN.e; sphingosine kinase
EC numbers: 2.7.1.91 (sphingosine kinase)
Source identifiers: BiGG SLCBK1, BiGG SPHK22n, KEGG R02976, MetaCyc SPHINGANINE-KINASE-RXN, Rhea 15465, SABIO-RK 2830, ModelSEED rxn02133, ModelSEED rxn32395, ModelSEED rxn38711, VMH SLCBK1, VMH SPHK22n
MetaNetX MNXR188848
